CDP-diacylglycerol biosynthesis in Escherichia coli O6:H1 (strain CFT073 / ATCC 700928 / UPEC)

Class: Phospholipid metabolism

Sub-pathway: CDP-diacylglycerol from sn-glycerol 3-phosphate
Step 1 of 3: Glycerol-3-phosphate acyltransferase, gene plsB (c5011), UniProt P0A7A8, EC 2.3.1.15
  sn-glycerol 3-phosphate + an acyl-CoA = a 1-acyl-sn-glycero-3-phosphate + CoA [RHEA:15325]
  Location: Cell inner membrane; Peripheral membrane protein; Cytoplasmic side
